Relations of Homo sapiens CERT1 in Recon X, through Pathway Commons
These relations were computed from reaction records, so a cited paper may support only one of the underlying steps.

CERT1 catalyses a step that follows the step catalysed by DEGS1 [PMID 8449895, 9188692, 10722759, 10880336, 11937514, 12803919 and 3 more]; GBA1 [PMID 12803919, 14685229, 15596449, 15907394, 15982918]; SMPD3 [PMID 12803919, 14685229, 15596449, 15907394]; UGCG [PMID 8643456, 12803919, 14685229, 15596449, 15907394].
CERT1 catalyses a step that precedes the step catalysed by B3GNT3 [PMID 12803919, 14685229, 15596449, 15907394]; B4GALT6 [PMID 11172001, 12803919, 14685229, 15596449, 15907394]; CERK [PMID 11956206, 12803919, 14685229, 15596449, 15907394]; GBA1 [PMID 12803919, 14685229, 15596449, 15907394, 15982918]; SGMS1 [PMID 12803919, 14685229, 14685263, 15596449, 15907394]; UGCG [PMID 8643456, 12803919, 14685229, 15596449, 15907394]; UGT8 [PMID 423891, 9125199, 12803919, 14685229, 15596449, 15907394].
CERT1 controls transport of the chemical D-glucosyl-N-acylsphingosine [PMID 12803919, 14685229, 15596449, 15907394]; N-acylsphingosine [PMID 12803919, 14685229, 15596449, 15907394].